A KEGG ortholog group

[Pathways]
  Two-component system (map02020)

[Functional classification]
  KEGG Orthology (KO) > Brite Hierarchies > Protein families: metabolism > Protein kinases
  KEGG Orthology (KO) > Brite Hierarchies > Protein families: signaling and cellular processes > Two-component system
  Enzymes > 2. Transferases > 2.7  Transferring phosphorus-containing groups > 2.7.13  Protein-histidine kinases > 2.7.13.3  histidine kinase
  Protein kinases > Histidine kinases > NarL family
  Two-component system > NarL family > DegS-DegU (multicellular behavior control)

Name of this ortholog: two-component system, NarL family, sensor histidine kinase DegS
KEGG ortholog K07777
Symbol: degS
EC: 2.7.13.3

[Genes in model organisms]
  Bacillus subtilis subsp. subtilis 168: degS

[Cross-references]
  COG: COG4585
  GO: 0000155

[References]
  Kobayashi K. Gradual activation of the response regulator DegU controls serial expression of genes for flagellum formation and biofilm formation in Bacillus subtilis. Mol Microbiol 66:395-409 (2007) doi:10.1111/j.1365-2958.2007.05923.x
